PDX1 (pancreatic and duodenal homeobox 1)
Signalling relations curated in SPIKE. Organism: Homo sapiens.

- Interacts with: ALK (Y2H) [PMID 17145710]; PBX1 [PMID 8524276]